MNXR161100: Phospholipid: diacylglycerol acyltransferase (20:5(5Z,8Z,11Z,14Z,17Z)/20:5(5Z,8Z,11Z,14Z,17Z)/22:6(4Z,7Z,10Z,13Z,16Z,19Z))

Reaction: 1,2-Diacyl-sn-glycerol(20:5(5Z,8Z,11Z,14Z,17Z)/20:5(5Z,8Z,11Z,14Z,17Z)) + Phosphatidylcholine(14:0/22:6(4Z,7Z,10Z,13Z,16Z,19Z)) = 1-14:0-2-lysophosphatidylcholine + Triacylglycerol (20:5(5Z,8Z,11Z,14Z,17Z)/20:5(5Z,8Z,11Z,14Z,17Z)/22:6(4Z,7Z,10Z,13Z,16Z,19Z))
Not balanced or not checked.
Compounds:
- 1,2-Diacyl-sn-glycerol(20:5(5Z,8Z,11Z,14Z,17Z)/20:5(5Z,8Z,11Z,14Z,17Z)) (MNXM1091561; biggM:12dgr205n3)
- Phosphatidylcholine(14:0/22:6(4Z,7Z,10Z,13Z,16Z,19Z)) (MNXM1093716; biggM:pc140226n3)
- 1-14:0-2-lysophosphatidylcholine (MNXM1091648; biggM:1agpc140)
- Triacylglycerol (20:5(5Z,8Z,11Z,14Z,17Z)/20:5(5Z,8Z,11Z,14Z,17Z)/22:6(4Z,7Z,10Z,13Z,16Z,19Z)) (MNXM1094233; biggM:tag205n3205n3226n3)

The same reaction in each source database:
- BiGG PLDAGAT_EPA_EPA_DHA_PC_1_c (Phospholipid: diacylglycerol acyltransferase (20:5(5Z,8Z,11Z,14Z,17Z)/20:5(5Z,8Z,11Z,14Z,17Z)/22:6(4Z,7Z,10Z,13Z,16Z,19Z))): 1-14:0-2-lysophosphatidylcholine + Triacylglycerol (20:5(5Z,8Z,11Z,14Z,17Z)/20:5(5Z,8Z,11Z,14Z,17Z)/22:6(4Z,7Z,10Z,13Z,16Z,19Z)) = 1,2-Diacyl-sn-glycerol(20:5(5Z,8Z,11Z,14Z,17Z)/20:5(5Z,8Z,11Z,14Z,17Z)) + Phosphatidylcholine(14:0/22:6(4Z,7Z,10Z,13Z,16Z,19Z))
